RRD1 (SGD:S000001415)
Organism: Saccharomyces cerevisiae S288C
Type: Gene Ontology causal activity model

Annotated activities:
- RRD1 acts in regulation of transcription by RNA polymerase II (part of cellular response to stress) [PMID 21129186]
- RRD1 acts in autophagy [PMID 31962153]
- RRD1 acts in mitotic spindle organization [PMID 11262194]
- RRD1 acts in DNA repair [PMID 9705277]
- RRD1 acts in G1/S transition of mitotic cell cycle [PMID 11134337]
- RRD1 has peptidyl-prolyl cis-trans isomerase activity [PMID 16380387]
- RRD1 has protein phosphatase regulator activity [PMID 12952889]
Other statements:
- RRD1 (located in chromatin) [PMID 21129186]
- RRD1 (located in cytoplasm) [PMID 15150670]
- RRD1 (located in nucleus) [PMID 15150670]